A compound

Properties:
  Formula: C22H25N5O2
  Exact mass: 391.2008
  Mol weight: 391.47

Reactions:
  Histidyltryptophyldiketopiperazine + Dimethylallyl diphosphate <=> this compound + Diphosphate (R12437, EC 2.5.1.-)
  this compound <=> Roquefortine C (R12440, EC 1.-.-.-)

Pathways:
  Staurosporine biosynthesis (map00404)
  Biosynthesis of secondary metabolites (map01110)

The compound described above: Roquefortine D
KEGG compound C22163

Cross-references:
  PubChem: 405226354
  ChEBI: 212059
